# GNAT1
Type: protein
Organism: Homo sapiens
Identifier: P11488
Protein name: Guanine nucleotide-binding protein G(t) subunit alpha-1

Curated causal relations that act on it:
1. RHO (Rhodopsin) up-regulates the activity of GNAT1 by binding.
  Evidence (PMID 8673138; Homo sapiens): We report that his affected descendants carry a missense mutation in the gene encoding the a subunit of rod transducin — the G-protein that couples rhodopsin to cGMP-phosphodiesterase in the phototransduction cascade.
2. SMO (Protein smoothened) up-regulates GNAT1 by binding.
  Evidence (PMID 16885213; Homo sapiens): Consistent with its predicted topology, smo couples to a specific family of inhibitory g protein (gis) to regulate hh signaling.
  Evidence (PMID 23074268; Homo sapiens): Consistent with its predicted topology, smo couples to a specific family of inhibitory g protein (gis) to regulate hh signaling.